Gene–metabolite correlation network analysis of core metabolic pathways in JBX1 and XBX4 under heat stress
Integrated Metabolomic and Transcriptomic Analyses Reveal the Differential Molecular Mechanisms Underlying Heat Stress Responses in Two Pinellia ternata Germplasms. Guixia Shi, et al. Genes (Basel). 2026 May;17(5). PMC13206143, F14

Gene–metabolite correlation network analysis of core metabolic pathways in JBX1 and XBX4 under heat stress. Networks encompass amino acid metabolism, glutathione metabolism, ABC transporters, and phenylpropanoid biosynthesis. (A) Amino acid metabolism in JBX1. (B) Glutathione metabolism in JBX1. (C) Correlation network between candidate thermotolerance-related genes (TWA1, H2A.Z, PhyB, HSF, bZIP28, and HSPs) and key DAMs in JBX1. (D) ABC transporter pathway in JBX1. (E) Phenylpropanoid biosynthesis in JBX1. (F) Amino acid metabolism in XBX4. (G) Correlation network between candidate thermotolerance-related genes (TWA1, H2A.Z, PhyB, HSF, bZIP28, and HSPs) and key DAMs in XBX4. (H) ABC transporter pathway in XBX4. (I) Phenylpropanoid biosynthesis in XBX4. Blue ellipses denote differentially expressed genes (DEGs); purple triangles denote differentially accumulated metabolites (DAMs). Edge colors indicate correlation direction: red for positive correlation (r ≥ 0.99), blue for negative correlation (r ≤ −0.99)
